Regulated entity: PTGDR
Type: protein
Organism: Homo sapiens
Identifier: Q13258
Protein name: Prostaglandin D2 receptor

Curated causal relations that act on it:
- prostaglandin D2(1-) (small molecule) up-regulates the activity of PTGDR by chemical activation.
  Evidence (PMID 31160049; Homo sapiens, HEK-293A cell; Ligand-GPCR dataset): Here we systematically quantified ligand-induced interactions between 148 GPCRs and all 11 unique G alpha subunit C-termini. For each receptor, we probed chimeric G alpha subunit activation via a transforming growth factor-alpha (TGF alpha) shedding response in HEK293 cells lacking endogenous Gq/11- and G12/13- signaling.   We defined positive coupling if any member of the subfamily scored LogRAi ≥ -1 and negative coupling if all of the members scored LogRAi < -1 (Figure 3A-B). ROC analysis gives AUC = 0.78 (Figure S4A) when considering high-confidence known coupling data and suggested a threshold of LogRAi ≥ -1.0 for defining true couplings.   The score associated to this interaction has a LogRAi ≥ -1.0.